MUSTROPH_TF-LESS_HYPOXIC-STRESS_CELL-TYPE-UP
Arabidopsis thaliana, PlantGSEA

TF_less_induced-Differential gene expression analysis of hypoxic stress AND cell types (DatasetsS7 PubmedID:19843695)

Collection: Literature

Genes (17):
- AGL62 (AGAMOUS-like 62)
- BEE2 (BR enhanced expression 2)
- TRFL3 (TRF-like 3)
- KIS (tubulin folding cofactor A (KIESEL))
- MYB84 (myb domain protein 84)
- NTT (C2H2-type zinc finger family protein)
- HAM4 (GRAS family transcription factor)
- RAV2 (uncharacterized protein)
- AT5G62610 (basic helix-loop-helix (bHLH) DNA-binding superfamily protein)
- AT5G04760 (Duplicated homeodomain-like superfamily protein)
- JLO (Lateral organ boundaries (LOB) domain family protein)
- MP (Transcriptional factor B3 family protein / auxin-responsive factor AUX/IAA-like protein)
- AT1G69580 (Homeodomain-like superfamily protein)
- MYB6 (myb domain protein 6)
- KNAT5 (homeobox protein knotted-1-like 5)
- XERICO (RING/U-box superfamily protein)
- AT5G05090 (Homeodomain-like superfamily protein)
